# CsgD regulon

Organism: Escherichia coli str. K-12 substr. W3110
Source: CollecTF

Activated targets (3):
- Y75_p1009: site TAATGGATTACATC at NC_007779.1:1103570-1103583, Beta-gal reporter assay, ChIP-chip, DNAse footprinting, EMSA, Multiple sequence alignment (MSA), Site directed mutagenesis, PMID 21421764; site AAATGGGTAAAATA at NC_007779.1:1103550-1103563, Beta-gal reporter assay, ChIP-chip, DNAse footprinting, EMSA, Multiple sequence alignment (MSA), Site directed mutagenesis, PMID 21421764; site AAAAGTTGTACATT at NC_007779.1:1103697-1103710, Beta-gal reporter assay, ChIP-chip, DNAse footprinting, EMSA, Multiple sequence alignment (MSA), Site directed mutagenesis, PMID 21421764; site AATGGTGATAACTT at NC_007779.1:1103745-1103758, Beta-gal reporter assay, ChIP-chip, DNAse footprinting, EMSA, Multiple sequence alignment (MSA), Site directed mutagenesis, PMID 21421764; site AAAAAAGAAAAATA at NC_007779.1:1104036-1104049, ChIP-chip, DNAse footprinting, Multiple sequence alignment (MSA), PMID 21421764; site CAAAGTATTAAAAC at NC_007779.1:1104013-1104026, ChIP-chip, DNAse footprinting, Multiple sequence alignment (MSA), PMID 21421764; site AAATATTTTTAATA at NC_007779.1:1104066-1104079, ChIP-chip, DNAse footprinting, Multiple sequence alignment (MSA), PMID 21421764
- Y75_p0374: site TAACGGGTGAGCTA at NC_007779.1:402839-402852, Beta-gal reporter assay, ChIP-chip, DNAse footprinting, Multiple sequence alignment (MSA), PMID 21421764
- Y75_p0936: site TAATACGAATGAAT at NC_007779.1:1028295-1028308, Beta-gal reporter assay, ChIP-chip, DNAse footprinting, Multiple sequence alignment (MSA), PMID 21421764

Repressed targets (2):
- Y75_p1907: site AAAGGCGCTAAATA at NC_007779.1:2015206-2015219, Beta-gal reporter assay, ChIP-chip, DNAse footprinting, Multiple sequence alignment (MSA), PMID 21421764; site GTAAGTCAATAAGA at NC_007779.1:2015191-2015204, Beta-gal reporter assay, ChIP-chip, DNAse footprinting, Multiple sequence alignment (MSA), PMID 21421764
- Y75_p3079: site AACAGGGAGTAAAA at NC_007779.1:3301135-3301148, Beta-gal reporter assay, ChIP-chip, DNAse footprinting, Multiple sequence alignment (MSA), PMID 21421764; site GATATGGCAAAATA at NC_007779.1:3301162-3301175, Beta-gal reporter assay, ChIP-chip, DNAse footprinting, Multiple sequence alignment (MSA), PMID 21421764

Regulator gene: P52106
